20,26-dihydroxyecdysone (cpd35346) in ModelSEED biochemistry

formula C27H44O8, charge 0, mass 496.64; SMILES CC(O)(CO)CC[C@@H](O)C(C)(O)[C@H]1CC[C@@]2(O)C3=CC(=O)[C@@H]4C[C@@H](O)[C@@H](O)C[C@]4(C)[C@H]3CC[C@]12C; InChIKey RRCGNPRHZQPOOT-IGFIPGLYSA-N

Synonyms: ergosta-5,24(28)-diene-3,20,26-triol

MetaCyc CPD-15601

Formed in:
- O2 + 20-Hydroxyecdysone + Reduced flavin <=> H2O + H+ + Flavin + 20,26-dihydroxyecdysone (rxn40547)
Consumed in:
- O2 + Reduced flavin + 20,26-dihydroxyecdysone <=> 2 H2O + H+ + Flavin + 20-hydroxyecdysone-26-aldehyde (rxn42854)